Lipid IV(A) biosynthesis in Yersinia pestis bv. Antiqua (strain Antiqua)

Class: Glycolipid biosynthesis

Sub-pathway: lipid IV(A) from (3R)-3-hydroxytetradecanoyl-[acyl-carrier-protein] and UDP-N-acetyl-alpha-D-glucosamine
Step 1 of 6: Acyl-[acyl-carrier-protein]--UDP-N-acetylglucosamine O-acyltransferase, gene lpxA (YPA_0532), UniProt Q1CAM2, EC 2.3.1.129
  a (3R)-hydroxyacyl-[ACP] + UDP-N-acetyl-alpha-D-glucosamine = a UDP-3-O-[(3R)-3-hydroxyacyl]-N-acetyl-alpha-D-glucosamine + holo-[ACP] [RHEA:67812]
  Location: Cytoplasm
  Evidence for the pathway: by sequence model
Step 3 of 6: UDP-3-O-(3-hydroxymyristoyl)glucosamine N-acyltransferase, gene lpxD (YPA_0530), UniProt Q1CAM4, EC 2.3.1.191
  a UDP-3-O-[(3R)-3-hydroxyacyl]-alpha-D-glucosamine + a (3R)-hydroxyacyl-[ACP] = a UDP-2-N,3-O-bis[(3R)-3-hydroxyacyl]-alpha-D-glucosamine + holo-[ACP] + H(+) [RHEA:53836]
  UDP-3-O-[(3R)-3-hydroxytetradecanoyl]-alpha-D-glucosamine + (3R)-hydroxytetradecanoyl-[ACP] = UDP-2-N,3-O-bis[(3R)-3-hydroxytetradecanoyl]-alpha-D-glucosamine + holo-[ACP] + H(+) [RHEA:17817]
  Function: Catalyzes the N-acylation of UDP-3-O-(hydroxytetradecanoyl)glucosamine using 3-hydroxytetradecanoyl-ACP as the acyl donor. Is involved in the biosynthesis of lipid A, a phosphorylated glycolipid that anchors the lipopolysaccharide to the outer membrane of the cell.
  Evidence for the pathway: by sequence model
Step 4 of 6: UDP-2,3-diacylglucosamine hydrolase, gene lpxH (YPA_2570), UniProt Q1C4T9, EC 3.6.1.54
  UDP-2-N,3-O-bis[(3R)-3-hydroxytetradecanoyl]-alpha-D-glucosamine + H2O = 2-N,3-O-bis[(3R)-3-hydroxytetradecanoyl]-alpha-D-glucosaminyl 1-phosphate + UMP + 2 H(+) [RHEA:25213]
  Cofactors: Mn(2+)
  Location: Cell inner membrane; Peripheral membrane protein; Cytoplasmic side
  Function: Hydrolyzes the pyrophosphate bond of UDP-2,3-diacylglucosamine to yield 2,3-diacylglucosamine 1-phosphate (lipid X) and UMP by catalyzing the attack of water at the alpha-P atom. Involved in the biosynthesis of lipid A, a phosphorylated glycolipid that anchors the lipopolysaccharide to the outer membrane of the cell.
  Evidence for the pathway: by sequence model
Step 6 of 6: Tetraacyldisaccharide 4'-kinase, gene lpxK (YPA_0687), UniProt Q1CA67, EC 2.7.1.130
  a lipid A disaccharide + ATP = a lipid IVA + ADP + H(+) [RHEA:67840]
  Function: Transfers the gamma-phosphate of ATP to the 4'-position of a tetraacyldisaccharide 1-phosphate intermediate (termed DS-1-P) to form tetraacyldisaccharide 1,4'-bis-phosphate (lipid IVA).
  Evidence for the pathway: by sequence model
